Transport reactions in Escherichia coli (part 2 of 7)
Subsystem of Escherichia coli str. B substr. BL21(DE3) (BioModels MODEL2408040002), a genome-scale metabolic model of Escherichia coli. It holds 831 reactions and 495 genes.
The model assigns no subsystems; reactions are grouped by the KEGG pathway of their KEGG reaction, so a group may be only a fragment of its pathway.

109. L-isoleucine reversible transport via proton symport (periplasm) (ILEt2rpp)
   H+ [periplasm] + L-Isoleucine [periplasm] -> H+ [cytosol] + L-Isoleucine [cytosol]
   Genes: brnQ [ECD_00349]

110. Inositol transport via diffusion (extracellular to periplasm) (INSTtex)
   Myo-Inositol [extracellular space] <-> Myo-Inositol [periplasm]
   Genes: ompN [ECD_01348] or phoE [ECD_00238] or ompF [ECD_00933] or ompC [ECD_02142]

111. Inosine transport via diffusion (extracellular to periplasm) (INStex)
   Inosine [extracellular space] <-> Inosine [periplasm]
   Genes: tsx [ECD_00359]

112. Inosine transport in via proton symport (periplasm) (INSt2pp)
   H+ [periplasm] + Inosine [periplasm] -> H+ [cytosol] + Inosine [cytosol]
   Genes: nupG [ECD_02794] or nupC [ECD_02302]

113. Inosine transport out via proton antiport (perisplasm) (INSt3pp)
   H+ [periplasm] + Inosine [cytosol] -> H+ [cytosol] + Inosine [periplasm]
   Genes: nepI [ECD_03546]

114. Potassium transport via diffusion (extracellular to periplasm) (Ktex)
   Potassium [extracellular space] <-> Potassium [periplasm]
   Genes: ompN [ECD_01348] or phoE [ECD_00238] or ompF [ECD_00933] or ompC [ECD_02142]

115. Potassium transport in via proton symport (periplasm) (Kt2pp)
   H+ [periplasm] + Potassium [periplasm] -> H+ [cytosol] + Potassium [cytosol]
   Genes: (trkG [ECD_01339] and sapD [ECD_01268] and trkA [ECD_03140]) or (sapD [ECD_01268] and trkH [ECD_03740] and trkA [ECD_03140]) or kch [ECD_01224] or kup [ECD_03631]

116. Potassium transport out via proton antiport (periplasm) (Kt3pp)
   H+ [periplasm] + Potassium [cytosol] -> H+ [cytosol] + Potassium [periplasm]
   Genes: chaA [ECD_01194] or kefB [ECD_03201] or kefC [ECD_00051] or mdfA [ECD_00809]

117. Potassium ABC transporter (periplasm) (Kabcpp), EC 3.6.3.10, 3.6.3.12
   ATP [cytosol] + H2O [cytosol] + Potassium [periplasm] -> ADP [cytosol] + H+ [cytosol] + Potassium [cytosol] + Phosphate [cytosol]
   Genes: (kdpB [ECD_00654] and kdpA [ECD_00655] and kdpC [ECD_00653]) or (kdpB [ECD_00654] and kdpA [ECD_00655] and kdpC [ECD_00653] and kdpF [ECD_00656])

118. D-lactate transport via diffusion (extracellular to periplasm) (D_LACtex)
   D-Lactate [extracellular space] <-> D-Lactate [periplasm]
   Genes: ompN [ECD_01348] or phoE [ECD_00238] or ompF [ECD_00933] or ompC [ECD_02142]

119. D-lactate transport via proton symport (periplasm) (D_LACt2pp)
   H+ [periplasm] + D-Lactate [periplasm] <-> H+ [cytosol] + D-Lactate [cytosol]
   Genes: lldP [ECD_03461] or glcA [ECD_02843]

120. Fructoselysine transporter via diffusion (extracellular) (FRULYStex)
   Fructoselysine [extracellular space] <-> Fructoselysine [periplasm]
   Genes: ompN [ECD_01348] or phoE [ECD_00238] or ompF [ECD_00933] or ompC [ECD_02142]

121. Fructoselysine transport via proton symport (periplasm) (FRULYSt2pp)
   Fructoselysine [periplasm] + H+ [periplasm] -> Fructoselysine [cytosol] + H+ [cytosol]
   Genes: frlA [ECD_03221]

122. L-aspartate transport via diffusion (extracellular to periplasm) (ASPtex)
   L-Aspartate [extracellular space] <-> L-Aspartate [periplasm]
   Genes: ompN [ECD_01348] or phoE [ECD_00238] or ompF [ECD_00933] or ompC [ECD_02142]

123. L-aspartate transport in via proton symport (periplasm) (ASPt2pp)
   L-Aspartate [periplasm] + H+ [periplasm] -> L-Aspartate [cytosol] + H+ [cytosol]
   Genes: gltP [ECD_03949]

124. Succinate:aspartate antiporter (periplasm) (SUCASPtpp)
   L-Aspartate [periplasm] + Succinate [cytosol] <-> L-Aspartate [cytosol] + Succinate [periplasm]
   Genes: dcuB [ECD_03994] or dcuA [ECD_04008] or dcuC [ECD_00591]

125. L-aspartate uptake via facillitated diffusion (ASPtpp)
   L-Aspartate [periplasm] <-> L-Aspartate [cytosol]
   Genes: dauA [ECD_01181]

126. Succinate transport via proton symport (2 H) (periplasm) (SUCCt2_2pp)
   2 H+ [periplasm] + Succinate [periplasm] -> 2 H+ [cytosol] + Succinate [cytosol]
   Genes: dctA [ECD_03376] or satP [ECD_00010] Closed in the default model.

127. Succinate:fumarate antiporter (periplasm) (SUCFUMtpp)
   Fumarate [periplasm] + Succinate [cytosol] <-> Fumarate [cytosol] + Succinate [periplasm]
   Genes: dcuC [ECD_00591] or dcuB [ECD_03994] or dcuA [ECD_04008]

128. Fumarate transport via diffusion in (periplasm) (FUMt1pp)
   Fumarate [periplasm] <-> Fumarate [cytosol]
   Genes: dauA [ECD_01181]

129. Tartrate/succinate antiporter (periplasm) (TARTRt7pp)
   Succinate [cytosol] + L-tartrate [periplasm] <-> Succinate [periplasm] + L-tartrate [cytosol]
   Genes: ttdT [ECD_02933]

130. Succinate transport via diffusion (extracellular to periplasm) (SUCCtex)
   Succinate [extracellular space] <-> Succinate [periplasm]
   Genes: ompN [ECD_01348] or phoE [ECD_00238] or ompF [ECD_00933] or ompC [ECD_02142]

131. Succintate transport via proton symport (3 H) (periplasm) (SUCCt2_3pp)
   3 H+ [periplasm] + Succinate [periplasm] -> 3 H+ [cytosol] + Succinate [cytosol]
   Genes: dcuB [ECD_03994] or dcuA [ECD_04008]

132. Citrate transport via succinate antiport (periplasm) (CITt7pp)
   Citrate [periplasm] + Succinate [cytosol] -> Citrate [cytosol] + Succinate [periplasm]
   Genes: citT [ECD_00580]

133. Citrate transport out via proton antiport (periplasm) (CITt3pp)
   Citrate [cytosol] + H+ [periplasm] -> Citrate [periplasm] + H+ [cytosol]

134. Citrate transport via diffusion (extracellular to periplasm) (CITtex)
   Citrate [extracellular space] <-> Citrate [periplasm]
   Genes: ompN [ECD_01348] or phoE [ECD_00238] or ompF [ECD_00933] or ompC [ECD_02142]

135. Succinate:malate antiporter (periplasm) (SUCMALtpp)
   L-Malate [periplasm] + Succinate [cytosol] <-> L-Malate [cytosol] + Succinate [periplasm]
   Genes: dcuB [ECD_03994] or dcuA [ECD_04008] or dcuC [ECD_00591]

136. L-malate transport out via proton antiport (periplasm) (MALt3pp)
   H+ [periplasm] + L-Malate [cytosol] -> H+ [cytosol] + L-Malate [periplasm]

137. Malate transport via proton symport (2 H) (periplasm) (MALt2_2pp)
   2 H+ [periplasm] + L-Malate [periplasm] -> 2 H+ [cytosol] + L-Malate [cytosol]
   Genes: dctA [ECD_03376] Closed in the default model.

138. Malate transport via proton symport (3 H) (periplasm) (MALt2_3pp)
   3 H+ [periplasm] + L-Malate [periplasm] -> 3 H+ [cytosol] + L-Malate [cytosol]
   Genes: dcuB [ECD_03994] or dcuA [ECD_04008]

139. Malate transport via diffusion (extracellular to periplasm) (MALtex)
   L-Malate [extracellular space] <-> L-Malate [periplasm]
   Genes: ompN [ECD_01348] or phoE [ECD_00238] or ompF [ECD_00933] or ompC [ECD_02142]

140. Succinate transport via diffusion in (periplasm) (SUCCt1pp)
   Succinate [periplasm] <-> Succinate [cytosol]
   Genes: dauA [ECD_01181]

141. Succinate:D-tartrate antiporter (periplasm) (SUCTARTtpp)
   Succinate [cytosol] + D-tartrate [periplasm] -> Succinate [periplasm] + D-tartrate [cytosol]
   Genes: dcuB [ECD_03994] Closed in the default model.

142. Aspartate transport via proton symport (2 H) (periplasm) (ASPt2_2pp)
   L-Aspartate [periplasm] + 2 H+ [periplasm] -> L-Aspartate [cytosol] + 2 H+ [cytosol]
   Genes: dctA [ECD_03376] Closed in the default model.

143. L-asparate transport via proton symport (3 H) (periplasm) (ASPt2_3pp)
   L-Aspartate [periplasm] + 3 H+ [periplasm] -> L-Aspartate [cytosol] + 3 H+ [cytosol]
   Genes: dcuA [ECD_04008] or dcuB [ECD_03994]

144. L-aspartate transport via ABC system (periplasm) (ASPabcpp), EC 3.6.3.21
   L-Aspartate [periplasm] + ATP [cytosol] + H2O [cytosol] -> ADP [cytosol] + L-Aspartate [cytosol] + H+ [cytosol] + Phosphate [cytosol]
   Genes: ECD_00621 and ECD_00622 and ECD_00623 Closed in the default model.

145. Cytochrome oxidase bd (ubiquinol-8: 2 protons) (periplasm) (CYTBDpp)
   2 H+ [cytosol] + 0.5 O2 [cytosol] + Ubiquinol-8 [cytosol] -> H2O [cytosol] + 2 H+ [periplasm] + Ubiquinone-8 [cytosol]
   Genes: (appC [ECD_00981] and appB [ECD_00982]) or (cydA [ECD_00692] and cydB [ECD_00693] and cydX [ECD_00694])

146. ATP synthase (four protons for one ATP) (periplasm) (ATPS4rpp), EC 3.6.3.14
   ADP [cytosol] + 4 H+ [periplasm] + Phosphate [cytosol] <-> ATP [cytosol] + H2O [cytosol] + 3 H+ [cytosol]
   Genes: (atpA [ECD_03618] and atpG [ECD_03617] and atpC [ECD_03615] and atpH [ECD_03619] and atpD [ECD_03616] and atpI [ECD_03623] and atpE [ECD_03621] and atpB [ECD_03622] and atpF [ECD_03620]) or (atpD [ECD_03616] and atpH [ECD_03619] and atpC [ECD_03615] and atpG [ECD_03617] and atpA [ECD_03618] and atpE [ECD_03621] and atpB [ECD_03622] and atpF [ECD_03620])

147. Indole transport via diffusion (extracellular to periplasm) (INDOLEtex)
   Indole [extracellular space] <-> Indole [periplasm]
   Genes: ompN [ECD_01348] or phoE [ECD_00238] or ompF [ECD_00933] or ompC [ECD_02142]

148. Indole transport via proton symport, reversible (periplasm) (INDOLEt2rpp)
   H+ [periplasm] + Indole [periplasm] -> H+ [cytosol] + Indole [cytosol]
   Genes: mtr [ECD_03028]

149. Indole transport via proton symport, irreversible (periplasm) (INDOLEt2pp)
   H+ [cytosol] + Indole [cytosol] -> H+ [periplasm] + Indole [periplasm]
   Genes: acrE [ECD_03123] and acrF [ECD_03124] and tolC [ECD_02907]

150. L-lactate transport via diffusion (extracellular to periplasm) (L_LACtex)
   L-Lactate [extracellular space] <-> L-Lactate [periplasm]
   Genes: ompC [ECD_02142] or ompF [ECD_00933] or ompN [ECD_01348] or phoE [ECD_00238]

151. L-lactate reversible transport via proton symport (periplasm) (L_LACt2rpp)
   H+ [periplasm] + L-Lactate [periplasm] <-> H+ [cytosol] + L-Lactate [cytosol]
   Genes: lldP [ECD_03461] or glcA [ECD_02843]

152. Coprogen transport via ton system (extracellular) (CPGNtonex)
   Coprogen [extracellular space] + H+ [periplasm] -> Coprogen [periplasm] + H+ [cytosol]
   Genes: fhuE [ECD_01098] and exbB [ECD_02880] and tonB [ECD_01226] and exbD [ECD_02879]

153. Coprogen transport via ABC system (periplasm) (CPGNabcpp)
   ATP [cytosol] + Coprogen [periplasm] + H2O [cytosol] -> ADP [cytosol] + Coprogen [cytosol] + H+ [cytosol] + Phosphate [cytosol]
   Genes: fhuB [ECD_00152] and fhuC [ECD_00150] and fhuD [ECD_00151]

154. D-glucarate transport via diffusion (extracellular to periplasm) (GLCRtex)
   D-Glucarate [extracellular space] <-> D-Glucarate [periplasm]
   Genes: ompN [ECD_01348] or phoE [ECD_00238] or ompF [ECD_00933] or ompC [ECD_02142]

155. D-glucarate transport via proton symport, reversible (periplasm) (GLCRt2rpp)
   D-Glucarate [periplasm] + H+ [periplasm] <-> D-Glucarate [cytosol] + H+ [cytosol]
   Genes: garP [ECD_02992] or gudP [ECD_02634]

156. D-gluconate transport via diffusion (extracellular to periplasm) (GLCNtex)
   D-Gluconate [extracellular space] <-> D-Gluconate [periplasm]
   Genes: ompN [ECD_01348] or phoE [ECD_00238] or ompF [ECD_00933] or ompC [ECD_02142]

157. D-gluconate transport via proton symport, reversible (periplasm) (GLCNt2rpp)
   D-Gluconate [periplasm] + H+ [periplasm] <-> D-Gluconate [cytosol] + H+ [cytosol]
   Genes: gntT [ECD_03267] or gntP [ECD_04190] or gntU [ECD_03287] or idnT [ECD_04131]

158. D-glucuronat transport via diffusion (extracellular to periplasm) (GLCURtex)
   D-Glucuronate [extracellular space] <-> D-Glucuronate [periplasm]
   Genes: ompN [ECD_01348] or phoE [ECD_00238] or ompF [ECD_00933] or ompC [ECD_02142]

159. D-glucuronate transport via proton symport, reversible (periplasm) (GLCURt2rpp)
   D-Glucuronate [periplasm] + H+ [periplasm] <-> D-Glucuronate [cytosol] + H+ [cytosol]
   Genes: kdgT [ECD_03795] or exuT [ECD_02962]

160. L-glutamine transport via diffusion (extracellular to periplasm) (GLNtex)
   L-Glutamine [extracellular space] <-> L-Glutamine [periplasm]
   Genes: ompC [ECD_02142] or ompF [ECD_00933] or ompN [ECD_01348] or phoE [ECD_00238]

161. L-glutamine transport via ABC system (periplasm) (GLNabcpp), EC 3.6.3.21
   ATP [cytosol] + L-Glutamine [periplasm] + H2O [cytosol] -> ADP [cytosol] + L-Glutamine [cytosol] + H+ [cytosol] + Phosphate [cytosol]
   Genes: glnQ [ECD_00776] and glnH [ECD_00778] and glnP [ECD_00777]

162. Oxygen transport via diffusion (extracellular to periplasm) (O2tex)
   O2 [extracellular space] <-> O2 [periplasm]
   Genes: ompN [ECD_01348] or phoE [ECD_00238] or ompF [ECD_00933] or ompC [ECD_02142]

163. Octanoate transport via diffusion (extracellular to periplasm) (OCTAtex)
   Octanoate (n-C8:0) [extracellular space] <-> Octanoate (n-C8:0) [periplasm]
   Genes: ompN [ECD_01348] or phoE [ECD_00238] or ompF [ECD_00933] or ompC [ECD_02142]

164. Fatty-acid-CoA ligase (octanoate transport via vectoral Co-A coupling) (FACOAL80t2pp)
   ATP [cytosol] + Coenzyme A [cytosol] + H+ [periplasm] + Octanoate (n-C8:0) [periplasm] -> AMP [cytosol] + H+ [cytosol] + Octanoyl-CoA (n-C8:0CoA) [cytosol] + Diphosphate [cytosol]
   Genes: fadD [ECD_01775] or fadK [ECD_01670]

165. Ornithine transport via diffusion (extracellular to periplasm) (ORNtex)
   Ornithine [extracellular space] <-> Ornithine [periplasm]
   Genes: ompN [ECD_01348] or phoE [ECD_00238] or ompF [ECD_00933] or ompC [ECD_02142]

166. Ornithine transport via ABC system (periplasm) (ORNabcpp), EC 3.6.3.21
   ATP [cytosol] + H2O [cytosol] + Ornithine [periplasm] -> ADP [cytosol] + H+ [cytosol] + Ornithine [cytosol] + Phosphate [cytosol]
   Genes: hisP [ECD_02231] and hisM [ECD_02232] and hisQ [ECD_02233] and argT [ECD_02235]

167. Putrescine/ornithine antiporter (periplasm) (PTRCORNt7pp)
   Ornithine [cytosol] + Putrescine [periplasm] <-> Ornithine [periplasm] + Putrescine [cytosol]
   Genes: potE [ECD_00648]

168. Arginine/ornithine antiporter (periplasm) (ARGORNt7pp)
   L-Arginine [periplasm] + Ornithine [cytosol] <-> L-Arginine [cytosol] + Ornithine [periplasm]
   Genes: ydgI [ECD_01574]

169. Arginine/agmatine antiport (periplasm) (ARGAGMt7pp)
   Agmatine [cytosol] + L-Arginine [periplasm] <-> Agmatine [periplasm] + L-Arginine [cytosol]
   Genes: adiC [ECD_03986]

170. Agmatine transport via diffusion (extracellular to periplasm) (AGMtex)
   Agmatine [extracellular space] <-> Agmatine [periplasm]
   Genes: ompN [ECD_01348] or phoE [ECD_00238] or ompF [ECD_00933] or ompC [ECD_02142]

171. L-arginine transport out via proton antiport (cytoplasm to periplasm) (ARGt3pp)
   L-Arginine [cytosol] + H+ [periplasm] -> L-Arginine [periplasm] + H+ [cytosol]
   Genes: argO [ECD_02754]

172. L-arginine transport via ABC system (periplasm) (ARGabcpp), EC 3.6.3.21
   L-Arginine [periplasm] + ATP [cytosol] + H2O [cytosol] -> ADP [cytosol] + L-Arginine [cytosol] + H+ [cytosol] + Phosphate [cytosol]
   Genes: (argT [ECD_02235] and hisQ [ECD_02233] and hisP [ECD_02231] and hisM [ECD_02232]) or (artQ [ECD_00867] and artJ [ECD_00865] and artP [ECD_00869] and artI [ECD_00868] and artM [ECD_00866])

173. L-arginine transport via diffusion (extracellular to periplasm) (ARGtex)
   L-Arginine [extracellular space] <-> L-Arginine [periplasm]
   Genes: ompN [ECD_01348] or phoE [ECD_00238] or ompF [ECD_00933] or ompC [ECD_02142]

174. Fe-enterobactin transport via ton system (extracellular) (FEENTERtonex)
   Fe-enterobactin [extracellular space] + H+ [periplasm] -> Fe-enterobactin [periplasm] + H+ [cytosol]
   Genes: fepA [ECD_00550] and exbB [ECD_02880] and tonB [ECD_01226] and exbD [ECD_02879]

175. Fe-enterobactin transport via ABC system (periplasm) (FEENTERabcpp), EC 3.6.3.34
   ATP [cytosol] + Fe-enterobactin [periplasm] + H2O [cytosol] -> ADP [cytosol] + Fe-enterobactin [cytosol] + H+ [cytosol] + Phosphate [cytosol]
   Genes: fepD [ECD_00557] and fepG [ECD_00556] and fepB [ECD_00559] and fepC [ECD_00555]

176. L-rhamnose transport via diffusion (extracellular to periplasm) (RMNtex)
   L-Rhamnose [extracellular space] <-> L-Rhamnose [periplasm]
   Genes: ompF [ECD_00933] or phoE [ECD_00238] or ompC [ECD_02142] or ompN [ECD_01348]

177. L-rhamnose transport via proton symport (periplasm) (RMNtpp)
   H+ [periplasm] + L-Rhamnose [periplasm] -> H+ [cytosol] + L-Rhamnose [cytosol]
   Genes: rhaT [ECD_03793]

178. Maltotriose transport via diffusion (extracellular to periplasm) irreversible (MALTTRtexi)
   Maltotriose [extracellular space] -> Maltotriose [periplasm]
   Genes: lamB [ECD_03908]

179. Maltotriose transport via ABC system (periplasm) (MALTTRabcpp), EC 3.6.3.-
   ATP [cytosol] + H2O [cytosol] + Maltotriose [periplasm] -> ADP [cytosol] + H+ [cytosol] + Maltotriose [cytosol] + Phosphate [cytosol]
   Genes: malF [ECD_03905] and malE [ECD_03906] and malK [ECD_03907] and malG [ECD_03904]

180. MaltotetraoseMaltotriose transport via diffusion (extracellular to periplasm) irreversible (MALTTTRtexi)
   Maltotetraose [extracellular space] -> Maltotetraose [periplasm]
   Genes: lamB [ECD_03908]

181. Maltotetraose transport via ABC system (periplasm) (MALTTTRabcpp), EC 3.6.3.-
   ATP [cytosol] + H2O [cytosol] + Maltotetraose [periplasm] -> ADP [cytosol] + H+ [cytosol] + Maltotetraose [cytosol] + Phosphate [cytosol]
   Genes: malE [ECD_03906] and malF [ECD_03905] and malG [ECD_03904] and malK [ECD_03907]

182. MaltopentaoseMaltotriose transport via diffusion (extracellular to periplasm) irreversible (MALTPTtexi)
   Maltopentaose [extracellular space] -> Maltopentaose [periplasm]
   Genes: lamB [ECD_03908]

183. Maltopentaose transport via ABC system (periplasm) (MALTPTabcpp)
   ATP [cytosol] + H2O [cytosol] + Maltopentaose [periplasm] -> ADP [cytosol] + H+ [cytosol] + Maltopentaose [cytosol] + Phosphate [cytosol]
   Genes: malF [ECD_03905] and malK [ECD_03907] and malG [ECD_03904] and malE [ECD_03906]

184. MaltoseMaltotriose transport via diffusion (extracellular to periplasm) irreversible (MALTtexi)
   Maltose [extracellular space] -> Maltose [periplasm]
   Genes: lamB [ECD_03908]

185. Maltose transport via ABC system (periplasm) (MALTabcpp), EC 3.6.3.19
   ATP [cytosol] + H2O [cytosol] + Maltose [periplasm] -> ADP [cytosol] + H+ [cytosol] + Maltose [cytosol] + Phosphate [cytosol]
   Genes: malG [ECD_03904] and malF [ECD_03905] and malK [ECD_03907] and malE [ECD_03906]

186. Maltose transport via PEP:Pyr PTS (periplasm) (MALTptspp)
   Maltose [periplasm] + Phosphoenolpyruvate [cytosol] -> Maltose 6'-phosphate [cytosol] + Pyruvate [cytosol]
   Genes: ptsH [ECD_02315] and malX [ECD_01590] and crr [ECD_02317] and ptsI [ECD_02316]

187. Glucose transport via diffusion (extracellular to periplasm) (GLCtex_copy1)
   D-Glucose [extracellular space] -> D-Glucose [periplasm]
   Genes: lamB [ECD_03908]

188. Glucose dehydrogenase (ubiquinone-8 as acceptor) (periplasm) (GLCDpp)
   D-Glucose [periplasm] + H2O [periplasm] + Ubiquinone-8 [cytosol] -> D-Gluconate [periplasm] + H+ [periplasm] + Ubiquinol-8 [cytosol]
   Genes: gcd [ECD_00123] or yliI [ECD_00804]

189. D-glucose transport via PEP:Pyr PTS (periplasm) (GLCptspp)
   D-Glucose [periplasm] + Phosphoenolpyruvate [cytosol] -> D-Glucose 6-phosphate [cytosol] + Pyruvate [cytosol]
   Genes: (ptsH [ECD_02315] and ptsG [ECD_01097] and ptsI [ECD_02316] and crr [ECD_02317]) or (crr [ECD_02317] and malX [ECD_01590] and ptsH [ECD_02315] and ptsI [ECD_02316]) or (manX [ECD_01787] and ptsH [ECD_02315] and manZ [ECD_01789] and manY [ECD_01788] and ptsI [ECD_02316])

190. D-glucose transport in via proton symport (periplasm) (GLCt2pp)
   D-Glucose [periplasm] + H+ [periplasm] -> D-Glucose [cytosol] + H+ [cytosol]
   Genes: galP [ECD_02773]

191. Glucose transport via diffusion (extracellular to periplasm) (GLCtex_copy2)
   D-Glucose [extracellular space] <-> D-Glucose [periplasm]
   Genes: phoE [ECD_00238] or ompF [ECD_00933] or ompN [ECD_01348] or ompC [ECD_02142]

192. D-glucose transport via ABC system (periplasm) (GLCabcpp), EC 3.6.3.17
   ATP [cytosol] + D-Glucose [periplasm] + H2O [cytosol] -> ADP [cytosol] + D-Glucose [cytosol] + H+ [cytosol] + Phosphate [cytosol]
   Genes: ECD_02077 and ECD_02078 Closed in the default model.

193. Ferric-dicitrate transport via ton system (extracellular) (FE3DCITtonex)
   Fe(III)dicitrate [extracellular space] + H+ [periplasm] -> Fe(III)dicitrate [periplasm] + H+ [cytosol]
   Genes: exbB [ECD_02880] and tonB [ECD_01226] and exbD [ECD_02879] and fecA [ECD_04157]

194. Iron transport from ferric-dicitrate via ABC system (periplasm) (FE3DCITabcpp)
   ATP [cytosol] + Fe(III)dicitrate [periplasm] + H2O [cytosol] -> ADP [cytosol] + 2 Citrate [cytosol] + Fe3+ [cytosol] + H+ [cytosol] + Phosphate [cytosol]
   Genes: fecC [ECD_04155] and fecE [ECD_04153] and fecD [ECD_04154] and fecB [ECD_04156]

195. L-phenylalanine transport via diffusion (extracellular to periplasm) (PHEtex)
   L-Phenylalanine [extracellular space] <-> L-Phenylalanine [periplasm]
   Genes: ompN [ECD_01348] or phoE [ECD_00238] or ompF [ECD_00933] or ompC [ECD_02142]

196. L-phenylalanine reversible transport via proton symport (periplasm) (PHEt2rpp)
   H+ [periplasm] + L-Phenylalanine [periplasm] <-> H+ [cytosol] + L-Phenylalanine [cytosol]
   Genes: pheP [ECD_00537] or aroP [ECD_00111]

197. L-phenylalanine transport out (periplasm) (PHEtipp)
   L-Phenylalanine [cytosol] -> L-Phenylalanine [periplasm]
   Genes: yddG [ECD_01431]

198. Phosphate transport via diffusion (extracellular to periplasm) (PItex)
   Phosphate [extracellular space] <-> Phosphate [periplasm]
   Genes: ompN [ECD_01348] or phoE [ECD_00238] or ompF [ECD_00933] or ompC [ECD_02142]

199. L-cysteine export via ABC system (cytoplasm to periplasm) (CYSabc2pp), EC 3.6.3.21
   ATP [cytosol] + L-Cysteine [cytosol] + H2O [cytosol] -> ADP [cytosol] + L-Cysteine [periplasm] + H+ [cytosol] + Phosphate [cytosol]
   Genes: cydD [ECD_00891] and cydC [ECD_00890]

200. L-cysteine transport via diffusion (extracellular to periplasm) (CYStex)
   L-Cysteine [extracellular space] <-> L-Cysteine [periplasm]
   Genes: ompN [ECD_01348] or phoE [ECD_00238] or ompF [ECD_00933] or ompC [ECD_02142]

201. Pantothenate transport via diffusion (extracellular to periplasm) (PNTOtex)
   (R)-Pantothenate [extracellular space] <-> (R)-Pantothenate [periplasm]
   Genes: ompN [ECD_01348] or phoE [ECD_00238] or ompF [ECD_00933] or ompC [ECD_02142]

202. Pantothenate sodium symporter (periplasm) (PNTOt4pp)
   Sodium [periplasm] + (R)-Pantothenate [periplasm] -> Sodium [cytosol] + (R)-Pantothenate [cytosol]
   Genes: panF [ECD_03116]

203. 3-phenylpropionate transport via diffusion (extracellular to periplasm) (PPPNtex)
   Phenylpropanoate [extracellular space] <-> Phenylpropanoate [periplasm]
   Genes: ompN [ECD_01348] or phoE [ECD_00238] or ompF [ECD_00933] or ompC [ECD_02142]

204. 3-phenylpropionate transport via proton symport, reversible (periplasm) (PPPNt2rpp)
   H+ [periplasm] + Phenylpropanoate [periplasm] <-> H+ [cytosol] + Phenylpropanoate [cytosol]
   Genes: hcaT [ECD_02428]

205. Phosphonate transport via diffusion (extracellular to periplasm) (PPTtex)
   Phosphonate [extracellular space] <-> Phosphonate [periplasm]
   Genes: ompN [ECD_01348] or phoE [ECD_00238] or ompF [ECD_00933] or ompC [ECD_02142]

206. Putrescine transport via diffusion (extracellular to periplasm) (PTRCtex)
   Putrescine [extracellular space] <-> Putrescine [periplasm]
   Genes: ompN [ECD_01348] or phoE [ECD_00238] or ompF [ECD_00933] or ompC [ECD_02142]

207. Putrescine transport in via proton symport (PTRCt2pp)
   H+ [periplasm] + Putrescine [periplasm] -> H+ [cytosol] + Putrescine [cytosol]
   Genes: puuP [ECD_01273] or potE [ECD_00648] or plaP [ECD_01917]

208. Putrescine transport via ABC system (periplasm) (PTRCabcpp), EC 3.6.3.31
   ATP [cytosol] + H2O [cytosol] + Putrescine [periplasm] -> ADP [cytosol] + H+ [cytosol] + Phosphate [cytosol] + Putrescine [cytosol]
   Genes: (ydcT [ECD_01398] and ydcS [ECD_01397] and ydcU [ECD_01399] and ydcV [ECD_01400]) or (potI [ECD_00862] and potF [ECD_00859] and potG [ECD_00860] and potH [ECD_00861]) or (potC [ECD_01122] and potB [ECD_01123] and potA [ECD_01124] and potD [ECD_01121])

209. Pyruvate transport via diffusion (extracellular to periplasm) (PYRtex)
   Pyruvate [extracellular space] <-> Pyruvate [periplasm]
   Genes: ompN [ECD_01348] or phoE [ECD_00238] or ompF [ECD_00933] or ompC [ECD_02142]

210. D-serine transport via diffusion (extracellular to periplasm) (DSERtex)
   D-Serine [extracellular space] <-> D-Serine [periplasm]
   Genes: ompN [ECD_01348] or phoE [ECD_00238] or ompF [ECD_00933] or ompC [ECD_02142]

211. D-serine transport in via proton symport (periplasm) (DSERt2pp)
   H+ [periplasm] + D-Serine [periplasm] -> H+ [cytosol] + D-Serine [cytosol]
   Genes: cycA [ECD_04080]

212. L-serine transport via diffusion (extracellular to periplasm) (SERtex)
   L-Serine [extracellular space] <-> L-Serine [periplasm]
   Genes: ompN [ECD_01348] or phoE [ECD_00238] or ompF [ECD_00933] or ompC [ECD_02142]

213. L-serine via sodium symport (periplasm) (SERt4pp)
   Sodium [periplasm] + L-Serine [periplasm] -> Sodium [cytosol] + L-Serine [cytosol]
   Genes: sstT [ECD_02958]

214. L-serine export via facilitated transport (SERtpp)
   L-Serine [cytosol] -> L-Serine [periplasm]
   Genes: eamA [ECD_01492]

215. L-serine reversible transport via proton symport (periplasm) (SERt2rpp)
   H+ [periplasm] + L-Serine [periplasm] -> H+ [cytosol] + L-Serine [cytosol]
   Genes: sdaC [ECD_02641] or tdcC [ECD_02983]

216. Sulfate transport via diffusion (extracellular to periplasm) (SO4tex)
   Sulfate [extracellular space] <-> Sulfate [periplasm]
   Genes: ompN [ECD_01348] or phoE [ECD_00238] or ompF [ECD_00933] or ompC [ECD_02142]

217. Sulfate transport via ABC system (periplasm) (SULabcpp), EC 3.6.3.25
   ATP [cytosol] + H2O [cytosol] + Sulfate [periplasm] -> ADP [cytosol] + H+ [cytosol] + Phosphate [cytosol] + Sulfate [cytosol]
   Genes: (cysA [ECD_02322] and cysW [ECD_02323] and cysU [ECD_02324] and cysP [ECD_02325]) or (cysU [ECD_02324] and cysA [ECD_02322] and cysW [ECD_02323] and sbp [ECD_03802])

218. Sulfate transport in via proton symport (periplasm to cytoplasm) (SO4t2pp)
   H+ [periplasm] + Sulfate [periplasm] -> H+ [cytosol] + Sulfate [cytosol]
   Genes: cysZ [ECD_02313]

219. Spermidine transport via diffusion (extracellular to periplasm) (SPMDtex)
   Spermidine [extracellular space] <-> Spermidine [periplasm]
   Genes: ompF [ECD_00933] or ompC [ECD_02142] or phoE [ECD_00238] or ompN [ECD_01348]

220. Spermidine transport via ABC system (periplasm) (SPMDabcpp), EC 3.6.3.31
   ATP [cytosol] + H2O [cytosol] + Spermidine [periplasm] -> ADP [cytosol] + H+ [cytosol] + Phosphate [cytosol] + Spermidine [cytosol]
   Genes: (potC [ECD_01122] and potD [ECD_01121] and potB [ECD_01123] and potA [ECD_01124]) or (ydcT [ECD_01398] and ydcV [ECD_01400] and ydcU [ECD_01399] and ydcS [ECD_01397])

221. Spermidine transport out via proton antiport (periplasm) (SPMDt3pp)
   H+ [periplasm] + Spermidine [cytosol] -> H+ [cytosol] + Spermidine [periplasm]
   Genes: mdtJ [ECD_01569] and mdtI [ECD_01568]

222. Sucrose transport transport via diffusion (extracellular to periplasm) (SUCRtex)
   Sucrose [extracellular space] <-> Sucrose [periplasm]
   Genes: ompN [ECD_01348] or phoE [ECD_00238] or ompF [ECD_00933] or ompC [ECD_02142]

223. Sucrose transport via PEP:Pyr  (periplasm) (SUCptspp)
   Phosphoenolpyruvate [cytosol] + Sucrose [periplasm] -> Pyruvate [cytosol] + Sucrose 6-phosphate [cytosol]
   Genes: ptsI [ECD_02316] and crr [ECD_02317] and ptsH [ECD_02315] and murP [ECD_02329]

224. Tartrate transport via diffusion (extracellular to periplasm) (TARTRtex)
   L-tartrate [extracellular space] <-> L-tartrate [periplasm]
   Genes: ompN [ECD_01348] or phoE [ECD_00238] or ompF [ECD_00933] or ompC [ECD_02142]

225. Taurine transport via diffusion (extracellular to periplasm) (TAURtex)
   Taurine [extracellular space] <-> Taurine [periplasm]
   Genes: ompN [ECD_01348] or phoE [ECD_00238] or ompF [ECD_00933] or ompC [ECD_02142]

226. Taurine transport via ABC system (periplasm) (TAURabcpp), EC 3.6.3.36
   ATP [cytosol] + H2O [cytosol] + Taurine [periplasm] -> ADP [cytosol] + H+ [cytosol] + Phosphate [cytosol] + Taurine [cytosol]
   Genes: tauC [ECD_00317] and tauA [ECD_00315] and tauB [ECD_00316]

227. L-threonine transport via diffusion (extracellular to periplasm) (THRtex)
   L-Threonine [extracellular space] <-> L-Threonine [periplasm]
   Genes: ompN [ECD_01348] or phoE [ECD_00238] or ompF [ECD_00933] or ompC [ECD_02142]

228. L-threonine transport via ABC system (periplasm) (THRabcpp)
   ATP [cytosol] + H2O [cytosol] + L-Threonine [periplasm] -> ADP [cytosol] + H+ [cytosol] + Phosphate [cytosol] + L-Threonine [cytosol]
   Genes: livH [ECD_03306] and livG [ECD_03304] and livM [ECD_03305] and livJ [ECD_03309] and livF [ECD_03303]

229. L-threonine efflux transport via proton antiport (periplasm) (THRt2pp)
   H+ [periplasm] + L-Threonine [cytosol] -> H+ [cytosol] + L-Threonine [periplasm]
   Genes: rhtA [ECD_00780] or rhtC [ECD_03702]

230. L-threonine  via sodium symport (periplasm) (THRt4pp)
   Sodium [periplasm] + L-Threonine [periplasm] -> Sodium [cytosol] + L-Threonine [cytosol]
   Genes: sstT [ECD_02958]

231. L-threonine reversible transport via proton symport (periplasm) (THRt2rpp)
   H+ [periplasm] + L-Threonine [periplasm] -> H+ [cytosol] + L-Threonine [cytosol]
   Genes: tdcC [ECD_02983]

232. Thymidine transport via diffusion (extracellular to periplasm) (THMDtex)
   Thymidine [extracellular space] <-> Thymidine [periplasm]
   Genes: ompN [ECD_01348] or phoE [ECD_00238] or ompF [ECD_00933] or ompC [ECD_02142]